Relations of Homo sapiens ADGRF3 in Comparative Toxicogenomics Database, through Pathway Commons
Gene-to-gene relations here were derived automatically, often by joining two papers through a shared chemical. They need not mean that one gene acts on the other.

ADGRF3 has its state changed by CXCL8 [PMID 25435355, 28238931]; HSPA1A [PMID 25435355, 31730894].
ADGRF3 is affected by Resveratrol [PMID 23557933]; aflatoxin B1 [PMID 27153756]; aristolochic acid A [PMID 33212167]; benzo[a]pyrene [PMID 25435355]; bisphenol A [PMID 31601247]; urethane [PMID 28818685].